Pathway figure: Immune signaling pathways related to ACK1/TNK2
Paper: Comprehensive Analysis of the Immune Implication of ACK1 Gene in Non-small Cell Lung Cancer. Jinhong Zhu, et al. Front Oncol. 2020;10:1132. PMC7390926, F4

Caption: Immune signaling pathways related to ACK1/TNK2. (A–D) RNA-seq analysis after the silencing of the ACK1/TNK2 gene of A549 cells. Differentially expressed genes were involved in the T cell receptor signaling pathway, chemokine signaling pathway, JAK-STAT signaling pathway, and Toll-like signaling pathways. (E) Dissection of ACK1-associated immune signaling pathways by Gene Set Enrichment Analysis of 188 lung cancer cell lines from the Cancer Cell Line Encyclopedia database.
